SL degradation: SM2 catabolism enabled by HEXA (S isoform) and ARSA. (Human)
GO-CAM causal activity model. Organism: Homo sapiens.
Gene products: ARSA, GM2A, HEXA, PSAP

Activities:
1. beta-N-acetylhexosaminidase activity, enabled by HEXA [direct assay: PMID 11707436]
   N-acetyl-beta-D-galactosaminyl-(1->4)-beta-D-3-sulfogalactosyl-(1->4)-beta-D-glucosyl-(1<->1')-ceramide(1-) (located in endolysosomal intralumenal vesicle membrane) => beta-D-3-sulfogalactosyl-(1->4)-beta-D-glucosyl-(1<->1')-ceramide(1-) (located in endolysosomal intralumenal vesicle membrane) + N-acetyl-beta-D-galactosamine (located in endolysosome lumen) [PMID 11707436]
   occurs in: endolysosome lumen [PMID 11707436]
   part of: ganglioside catabolic process [PMID 9694901]
2. lipid chaperone activity, enabled by PSAP [direct assay: PMID 19224915]
   beta-D-3-sulfogalactosyl-(1->4)-beta-D-glucosyl-(1<->1')-ceramide(1-) (located in endolysosomal intralumenal vesicle membrane) => beta-D-3-sulfogalactosyl-(1->4)-beta-D-glucosyl-(1<->1')-ceramide(1-) (located in endolysosomal intralumenal vesicle membrane) [PMID 19224915]
   occurs in: endolysosomal intralumenal vesicle membrane [PMID 1606169]
   part of: ganglioside catabolic process [PMID 19224915]
3. arylsulfatase activity, enabled by ARSA [direct assay: PMID 25553303]
   beta-D-3-sulfogalactosyl-(1->4)-beta-D-glucosyl-(1<->1')-ceramide(1-) (located in endolysosomal intralumenal vesicle membrane) => beta-D-galactosyl-(1->4)-beta-D-glucosyl-(1<->1)-ceramide (located in endolysosomal intralumenal vesicle membrane) + sulfate (located in endolysosome lumen) [PMID 25553303]
   occurs in: endolysosome lumen [PMID 27498570]
   part of: ganglioside catabolic process [PMID 11919180]
4. lipid chaperone activity, enabled by GM2A [direct assay: PMID 11707436]
   N-acetyl-beta-D-galactosaminyl-(1->4)-beta-D-3-sulfogalactosyl-(1->4)-beta-D-glucosyl-(1<->1')-ceramide(1-) (located in endolysosomal intralumenal vesicle membrane) => N-acetyl-beta-D-galactosaminyl-(1->4)-beta-D-3-sulfogalactosyl-(1->4)-beta-D-glucosyl-(1<->1')-ceramide(1-) (located in endolysosomal intralumenal vesicle membrane) [PMID 11707436]
   occurs in: endolysosomal intralumenal vesicle membrane [PMID 11707436]
   part of: ganglioside catabolic process [PMID 11707436]